Relations of Homo sapiens OSBPL10 in Comparative Toxicogenomics Database, through Pathway Commons
Pathway Commons computed the links between genes from records about chemicals. Many just mean that two genes share a chemical or a treatment in the cited papers.

OSBPL10 has its expression controlled by NOG [PMID 27188386].
OSBPL10 has its state changed by AQP7 [PMID 11972053, 32406909]; AQP9 [PMID 11972053, 19341753, 32406909]; AS3MT [PMID 28537708, 32406909]; CTSL [PMID 23968587, 32406909]; GSTO1 [PMID 16930657, 32406909]; PNP [PMID 12928150, 19248796, 32406909]; SLCO1B1 [PMID 16479312, 32406909].
OSBPL10 is affected by 2,3,7,8-tetrachlorodibenzodioxine [PMID 20106945, 21632981, 26238291]; 3-methylcholanthrene [PMID 20348232]; 5-aza-2'-deoxycytidine [PMID 23300844]; CGP 52608 [PMID 28238834]; aflatoxin B1 [PMID 27153756, 30157460]; all-trans-retinoic acid [PMID 23724009]; aristolochic acid A [PMID 33212167]; arsenite(3-) [PMID 32406909]; benzo[a]pyrene [PMID 22316170, 26238291, 30157460, 32417428]; benzo[a]pyrene diol epoxide I [PMID 19150397]; bis(2-ethylhexyl) phthalate [PMID 31163220]; caffeine [PMID 35688186]; cisplatin [PMID 19561079, 23300844]; copper(II) sulfate [PMID 19549813]; cyclosporin A [PMID 20106945, 25562108]; cytarabine [PMID 21198554]; dexamethasone [PMID 25047013]; dorsomorphin [PMID 27188386]; doxorubicin [PMID 29803840]; entinostat [PMID 26272509, 27188386]; iron dichloride [PMID 35984750]; levonorgestrel [PMID 19074003]; melphalan [PMID 22363485]; panobinostat [PMID 26272509, 27188386]; paracetamol [PMID 21420995, 29067470, 33387578].
OSBPL10 is affected by phenylmercury acetate [PMID 26272509, 27188386]; quercetin [PMID 21632981]; sodium arsenite [PMID 29301061]; sunitinib [PMID 31533062]; temozolomide [PMID 31758290]; testosterone undecanoate [PMID 19074003]; trichostatin A [PMID 24935251, 26272509, 27188386]; valproic acid [PMID 19101580, 23179753, 24383497, 24935251, 25192806, 25979313 and 3 more]; vorinostat [PMID 26272509, 27188386].
OSBPL10 is in a complex with AHR; G3BP1; RORA.